Organism: Homo sapiens
Location: Cell membrane; Lipid-anchor; Cytoplasm; cytoskeleton
General function: Involved in GTPase inhibitor activity
Specific function: Probably involved in the organization of the actin cytoskeleton by acting downstream of CDC42, inducing actin filament assembly. Alters CDC42-induced cell shape changes. In activated T-cells, may play a role in CDC42-mediated F-actin accumulation at the immunological synapse. May play a role in early contractile events in phagocytosis in macrophages

Associated metabolites:
Guanosine triphosphate

References:
PMID 15489334, PMID 16710414, PMID 10816584, PMID 11595176, PMID 15840583, PMID 17045588

Protein: CDC42 small effector protein 1 (gene CDC42SE1, UniProt Q9NRR8, HMDBP08324, locus 1q21.3); also called CDC42-binding protein SCIP1, Small effector of CDC42 protein 1